MNXR133897: phospho-N-acetylmuramoyl-pentapeptide-transferase

Reaction: UMP + Undecaprenyl-diphospho-N-acetylmuramoyl-L-alanyl-D-glutamyl-L-lysyl-D-alanyl-glycine = all-trans-undecaprenyl phosphate + UDP-N-acetylmuramoyl-L-alanyl-D-glutamyl-L-lysyl-D-alanyl-glycine
Not balanced or not checked.
Compounds:
- UMP (MNXM1104823; chebi:57865), C9H11N2O9P, charge -2, SMILES O=C1C=CN([C@@H]2O[C@H](COP(=O)([O-])[O-])[C@@H](O)[C@H]2O)C(=O)N1
- Undecaprenyl-diphospho-N-acetylmuramoyl-L-alanyl-D-glutamyl-L-lysyl-D-alanyl-glycine (MNXM169391; sabiorkM:23722)
- all-trans-undecaprenyl phosphate (MNXM1371451; chebi:57654), C55H89O4P, charge -2, SMILES CC(C)=CCC/C(C)=C/CC/C(C)=C/CC/C(C)=C/CC/C(C)=C/CC/C(C)=C/CC/C(C)=C/CC/C(C)=C/CC/C(C)=C/CC/C(C)=C/CC/C(C)=C/COP(=O)([O-])[O-]
- UDP-N-acetylmuramoyl-L-alanyl-D-glutamyl-L-lysyl-D-alanyl-glycine (MNXM169377; sabiorkM:23731)
EC numbers: 2.7.8.13 (phospho-N-acetylmuramoyl-pentapeptide-transferase)

The same reaction in each source database:
- SABIO-RK 9671: Undecaprenyl phosphate + UDP-N-acetylmuramoyl-L-alanyl-D-glutamyl-L-lysyl-D-alanyl-glycine = UMP + Undecaprenyl-diphospho-N-acetylmuramoyl-L-alanyl-D-glutamyl-L-lysyl-D-alanyl-glycine
